MNXR109954: glucuronosyl-N-acetylgalactosaminyl-proteoglycan 4-beta-N-acetylgalactosaminyltransferase

Reaction: UDP (MNXM1102130) + G00160 (MNXM9291) = UDP-N-acetyl-D-galactosamine (MNXM730213) + G00159 (MNXM9256)
Not balanced or not checked.
EC numbers: 2.4.1.175 (glucuronosyl-N-acetylgalactosaminyl-proteoglycan 4-beta-N-acetylgalactosaminyltransferase)

The same reaction in each source database:
- KEGG R05932: UDP-N-acetyl-D-galactosamine + G00159 <=> UDP + G00160
